Members of one enzyme class:

- D-aspartate oxidase. D-aspartate + O2 + H2O = oxaloacetate + H2O2 + NH4(+)
- L-amino-acid oxidase. an L-alpha-amino acid + O2 + H2O = a 2-oxocarboxylate + H2O2 + NH4(+)
- D-amino-acid oxidase. a D-alpha-amino acid + O2 + H2O = a 2-oxocarboxylate + H2O2 + NH4(+)
- monoamine oxidase. a secondary aliphatic amine + O2 + H2O = a primary amine + an aldehyde + H2O2
- pyridoxal 5'-phosphate synthase. (1) pyridoxamine 5'-phosphate + O2 + H2O = pyridoxal 5'-phosphate + H2O2 + NH4(+). (2) pyridoxine 5'-phosphate + O2 = pyridoxal 5'-phosphate + H2O2
- Transferred entry: 1.4.3.21 (primary-amine oxidase) and 1.4.3.22 (diamine oxidase)
- D-glutamate oxidase. D-glutamate + O2 + H2O = 2-oxoglutarate + H2O2 + NH4(+)
- ethanolamine oxidase. ethanolamine + O2 + H2O = glycolaldehyde + H2O2 + NH4(+)
- Transferred entry: 1.4.3.4 (monoamine oxidase)
- putrescine oxidase. putrescine + O2 + H2O = 4-aminobutanal + H2O2 + NH4(+)
- L-glutamate oxidase. L-glutamate + O2 + H2O = 2-oxoglutarate + H2O2 + NH4(+)
- cyclohexylamine oxidase. cyclohexylamine + O2 + H2O = cyclohexanone + H2O2 + NH4(+)
- protein-lysine 6-oxidase. L-lysyl-[protein] + O2 + H2O = (S)-2-amino-6-oxohexanoyl-[protein] + H2O2 + NH4(+)
- L-lysine oxidase. L-lysine + O2 + H2O = 6-amino-2-oxohexanoate + H2O2 + NH4(+)
- D-glutamate(D-aspartate) oxidase. (1) D-glutamate + O2 + H2O = 2-oxoglutarate + H2O2 + NH4(+). (2) D-aspartate + O2 + H2O = oxaloacetate + H2O2 + NH4(+)
- L-aspartate oxidase. L-aspartate + O2 = iminosuccinate + H2O2
- Transferred entry: 1.3.3.10 (tryptophan alpha,beta-oxidase)
- Deleted entry
- glycine oxidase. glycine + O2 + H2O = glyoxylate + H2O2 + NH4(+)
- L-lysine 6-oxidase. L-lysine + O2 + H2O = (S)-2-amino-6-oxohexanoate + H2O2 + NH4(+)
- primary-amine oxidase. a primary methyl amine + O2 + H2O = an aldehyde + H2O2 + NH4(+)
- diamine oxidase. histamine + O2 + H2O = imidazole-4-acetaldehyde + H2O2 + NH4(+)
- 7-chloro-L-tryptophan oxidase. 7-chloro-L-tryptophan + O2 = 3-(7-chloroindol-3-yl)-2-iminopropanoate + H2O2
- Transferred entry: 1.4.2.3 (pseudooxynicotine oxidase)
- L-arginine oxidase. L-arginine + O2 + H2O = 5-guanidino-2-oxopentanoate + H2O2 + NH4(+)
- pre-mycofactocin synthase. 3-amino-5-[(4-hydroxyphenyl)methyl]-4,4-dimethyl-2-pyrrolidin-2-one + O2 + H2O = pre-mycofactocin + H2O2 + NH4(+)
- homospermidine oxidase. sym-homospermidine + 2 O2 + H2O = 1-formylpyrrolizidine + 2 H2O2 + 2 NH4(+)

These make up enzyme class EC 1.4.3.-: Oxidoreductases > Acting on the CH-NH2 group of donors > With oxygen as acceptor.
